Ortholog: homeotic protein bicoid
KEGG ortholog K18659
Symbol: BCD

## Functional classification
  KEGG Orthology (KO) > Brite Hierarchies > Protein families: genetic information processing > Transcription factors
  KEGG Orthology (KO) > Brite Hierarchies > Protein families: genetic information processing > Messenger RNA biogenesis
  Transcription factors > Eukaryotic type > Helix-turn-helix > Homeo domain ANTP: HOXL
  Messenger RNA biogenesis > Eukaryotic type > mRNA surveillance and transport factors > Factors involved in mRNA localization > Factors that have mRNA localization signals

## Genes in model organisms
  Drosophila melanogaster (fruit fly): bcd

## References
  Macdonald PM et al. RNA regulatory element BLE1 directs the early steps of bicoid mRNA localization. Development 118:1233-43 (1993) PMID:8269850
